downregulated of mta-3 in er-negative breast tumors
Signed pathway graph from BioCarta. Organism: Homo sapiens.

- Estrogen/ER alpha is a complex of ESR1, estrogen
- Estrogen/Estrogen/ER alpha/ER alpha is a complex of Estrogen/ER alpha
- Estrogen/Estrogen/ER alpha/ER alpha activates or gives rise to (+) Estrogen/Estrogen/ER alpha/ER alpha/CoA
- Estrogen/Estrogen/ER alpha/ER alpha activates transcription of (+) CTSD; alpha tubulin; dehydrogenase; GREB1; PDZK1; GAPDH; ALDOA; MTA3; HSPB1
- MTA3 activates or gives rise to (+) MTA3
- MTA3/MBD3/HDAC is a complex of HDAC1, MBD3, MTA3
- MTA3/MBD3/HDAC inhibits (-) Snail
- Snail represses transcription of (-) aromatase; CDH1
- Estrogen/Estrogen/ER alpha/ER alpha/CoA activates or gives rise to (+) CoA; Estrogen/Estrogen/ER alpha/ER alpha; Estrogen/Estrogen/ER alpha/ER alpha/CoA
- CoA activates or gives rise to (+) Estrogen/Estrogen/ER alpha/ER alpha/CoA

Genes (13): ALDOA, CDH1, CTSD, CYP19A1, ESR1, GAPDH, GREB1, HDAC1, HSPB1, MBD3, MTA3, PDZK1, SNAI1